ECE1: pathway-derived functional interactions
Reactome functional interaction network. Organism: Homo sapiens.

- ECE1 acts on [catalysis] EDN1, EDN2.
- ECE1 is acted on by [expression control] CTCF, EP300, ETS1, ETV4, FOSL1, HDAC2, JUND, YY1.